MNXR171642: reaction in the MetaNetX namespace

Reaction: reduced [NADPH--hemoprotein reductase] (MNXM1090405) + O2 (MNXM735438) + (+)-costunolide (MNXM735753) = oxidized [NADPH--hemoprotein reductase] (MNXM1090406) + 3beta-hydroxycostunolide (MNXM148648) + H2O (WATER)
Not balanced or not checked.
Compounds:
- reduced [NADPH--hemoprotein reductase] (MNXM1090405; rheaG:11964)
- O2 (MNXM735438; chebi:15379), O2, charge 0, SMILES O=O
- (+)-costunolide (MNXM735753; chebi:3900), C15H20O2, charge 0, SMILES C=C1C(=O)O[C@@H]2/C=C(\C)CC/C=C(\C)CC[C@@H]12
- oxidized [NADPH--hemoprotein reductase] (MNXM1090406; rheaG:11965)
- 3beta-hydroxycostunolide (MNXM148648; chebi:144560), C15H20O3, charge 0, SMILES C=C1C(=O)O[C@@H]2/C=C(\C)[C@@H](O)C/C=C(\C)CC[C@@H]12
- H2O (WATER; mnx:WATER), H2O, charge 0, SMILES [H]O[H]

The same reaction in each source database:
- Rhea 61324: (+)-costunolide + reduced [NADPH--hemoprotein reductase] + O2 = 3beta-hydroxycostunolide + oxidized [NADPH--hemoprotein reductase] + H2O + H(+)
